PI3K-AKT network at the interface of oncogenic signalling and cancer metabolism
The PI3K-AKT network at the interface of oncogenic signalling and cancer metabolism. Gerta Hoxhaj, et al. Nat Rev Cancer. ;20(2):74-88. PMC7314312, F1

A. Mechanisms of AKT activation. Receptor tyrosine kinase (RTK) activation and tyrosine phosphorylation of its cytosolic domain or of scaffolding adaptors create binding sites that recruit the lipid kinase PI3K to the plasma membrane. PI3K phosphorylates phosphatidylinositol 4,5-bisphosphate (PIP2) to produce phosphatidylinositol 3,4,5-trisphosphate (PIP3), which can be dephosphorylated back to PIP2 by the lipid phosphatase PTEN. PIP3 acts as a second messenger to recruit the serine/threonine protein kinase AKT to the plasma membrane, where it is fully activated through phosphorylation at T308 and S473 by the PDK1 and mTORC2 protein kinases, respectively. AKT signaling serves to promote cell survival, growth, and proliferation, in part, by inducing various changes to cellular metabolism. Coloured hexagons denote common points of activation and inactivation by cancer-associated mutations. “P” indicates protein phosphorylation events.B. AKT controls cellular metabolism, in part, through three key downstream substrates: TSC2, GSK3, and the FOXO transcription factors. AKT phosphorylates and inhibits TSC2, a component of the TSC complex, to activate mTORC1 by relieving TSC complex-mediated inhibition of Rheb. S6K1 and 4EBP1 are canonical downstream targets of mTORC1, which together with other targets, serve to stimulate the processing and activation of the SREBP family of transcription factors and the mRNA translation of the MYC, HIF1α, and ATF4 transcription factors. GSK3-mediated phosphorylation of the transcription factors SREBP, MYC, NRF2, and HIF1α targets them for ubiquitination and proteasomal degradation.PI3K, phosphoinositide 3-kinase; PTEN, phosphatase and tensin homolog; PDK1, phosphoinositide-dependent protein kinase 1; mTORC2, mechanistic target of rapamycin (mTOR) complex 2; mTORC1, mTOR complex 1; TSC2; tuberous sclerosis complex 2; GSK3, Glycogen synthase kinase 3; FOXO, forkhead box O; Rheb, Ras homolog enriched in brain; S6K1, Ribosomal protein S6 kinase 1; 4EBP1, eukaryotic translation initiation factor 4E binding protein, SREBP: Sterol regulatory element binding proteins; HIF1, Hypoxia-inducible factor 1, ATF4, activating transcription factor 4, NRF2, nuclear factor erythroid 2-related factor 2.

Candidate Homo sapiens genes, from OCR of the figure and alias matching: PDK1, PTEN, TSC2, RHEB, ATF4, MYC
Candidate Mus musculus genes, from OCR of the figure and alias matching: Pdk1, Pten, Tsc2, Rheb, Atf4, Myc
